Reaction: NAD+ + H2O + cis,trans-4-Hydroxymuconic semialdehyde <-> NADH + H+ + 2-Maleylacetate (SABIO-RK)